MNXR206949: reaction in the MetaNetX namespace

Reaction: PMF [side 1] + benzene-1,2,4-triamine [side 1] = PMF [side 2] + benzene-1,2,4-triamine [side 2]
Mass and charge balanced. Transport between compartments.
Compounds:
- PMF (MNXM01; mnx:PMF), H, charge 1, SMILES [H+]
- benzene-1,2,4-triamine (MNXM43499; chebi:29148), C6H9N3, charge 0, SMILES NC1=CC=C(N)C(N)=C1

The same reaction in each source database:
- VMH TABt2r: h [extracellular] + 1,2,4-Triaminobenzene [extracellular] => h [cytosol] + 1,2,4-Triaminobenzene [cytosol]
- VMH TABt2rpp: h [periplasm] + 1,2,4-Triaminobenzene [periplasm] => h [cytosol] + 1,2,4-Triaminobenzene [cytosol]
